Reaction: 2 NADH + Phosphatidylethanolamine (18:1(9Z)/18:3(5Z,9Z,12Z)) + O2 = Phosphatidylethanolamine (18:2(9Z,12Z)/18:3(5Z,9Z,12Z)) + 2 NAD(+) + 2 H2O
Not balanced or not checked.
Compounds:
- NADH (MNXM10; chebi:57945), C21H27N7O14P2, charge -2, SMILES NC(=O)C1=CN([C@@H]2O[C@H](COP(=O)([O-])OP(=O)([O-])OC[C@H]3O[C@@H](N4C=NC5=C4N=CN=C5N)[C@H](O)[C@@H]3O)[C@@H](O)[C@H]2O)C=CC1
- Phosphatidylethanolamine (18:1(9Z)/18:3(5Z,9Z,12Z)) (MNXM145871; biggM:pe1819Z1835Z9Z12Z)
- O2 (MNXM735438; chebi:15379), O2, charge 0, SMILES O=O
- Phosphatidylethanolamine (18:2(9Z,12Z)/18:3(5Z,9Z,12Z)) (MNXM146217; biggM:pe1829Z12Z1835Z9Z12Z)
- NAD(+) (MNXM8; chebi:57540), C21H26N7O14P2, charge -1, SMILES NC(=O)C1=CC=C[N+]([C@@H]2O[C@H](COP(=O)([O-])OP(=O)([O-])OC[C@H]3O[C@@H](N4C=NC5=C4N=CN=C5N)[C@H](O)[C@@H]3O)[C@@H](O)[C@H]2O)=C1
- H2O (WATER; mnx:WATER), H2O, charge 0, SMILES [H]O[H]

The same reaction in each source database:
- BiGG: 2 H2O H2O + 2 Nicotinamide adenine dinucleotide + Phosphatidylethanolamine (18:2(9Z,12Z)/18:3(5Z,9Z,12Z)) = 2 Nicotinamide adenine dinucleotide - reduced + O2 O2 + Phosphatidylethanolamine (18:1(9Z)/18:3(5Z,9Z,12Z))
- ModelSEED: 2 NADH + O2 + 2 H+ + phosphatidylethanolamine (18:1(9Z)/18:3(5Z,9Z,12Z)) = 2 H2O + 2 NAD + phosphatidylethanolamine (18:2(9Z,12Z)/18:3(5Z,9Z,12Z))

Names: Oleate desaturase (18:2(9Z,12Z)/18:3(5Z,9Z,12Z)) (PE); oleate desaturase (18:2(9Z,12Z)/18:3(5Z,9Z,12Z)) (PE); R_PEDS1829Z12Z1835Z9Z12Z

Source identifiers: BiGG PEDS1829Z12Z1835Z9Z12Z, ModelSEED rxn35020
MetaNetX MNXR102476
